OptFlux repository model Arabidopsis_core_model: valine synthesis
Organism: Arabidopsis thaliana
1 reaction and 3 genes.

reaction | equation | compartment | EC | gene rule | PMID
B.-chain-aa transaminase | Glutamate + 3-Methyl-2-oxobutanoate <=> alpha-Ketoglutarate, 2-Oxoglutarate + Valine | chloroplast | 2.6.1.42 | BCAT3 or BCAT-2 or ATBCAT-5 | -